hCeO2@CA-074Me Nanoparticles Alleviate Inflammation and Improve Osteogenic Microenvironment by Regulating the CTSB-NLRP3 Signaling Pathway
hCeO2@CA-074Me Nanoparticles Alleviate Inflammation and Improve Osteogenic Microenvironment by Regulating the CTSB-NLRP3 Signaling Pathway. Zhaojun Niu, et al. Int J Nanomedicine. 2025;20(NA). PMC11721695, S1

The synthesis process of hCeO2@CA-074Me nanoparticles and their capability to ameliorate the osteogenic microenvironment under inflammatory conditions by modulating macrophage M2 phenotype polarization and suppressing the CTSB-NLRP3 signaling pathway

Candidate Homo sapiens genes, from OCR of the figure and alias matching: CTSB, RUNX2, COL1A1, COL1A2, BTF3P11, TNFRSF11B, SPP1, ABL2, RERE, TNF, IL1A, IL1B, IL18, IL10, IL6, NLRP3
